Possible Homo sapiens genes, matched automatically to the figure's text: RHEB, TSC1, TSC2, IRS4, IRS1, IRS2, PTEN

Caption: IIS has a key role in the normal development and physiology of multicellular organisms. Downstream of the insulin receptor (InR) or IGF receptor, the major human suppressor gene PTEN antagonises the effects of PI3-kinase on phosphatidylinositol 3,4,5-trisphosphate (PIP3) to reduce the activity of the serine threonine kinase, Akt (pathway shown in blue). Akt regulates TOR kinase, which itself can feed back to negatively regulate Akt activity (pathway shown in pink). Cellular sensitivity to IIS is controlled by local nutrient sensing mechanisms acting on TOR that appear to involve a range of amino acid transporters (AATs), such as the proton-assisted amino acid transporters (PATs) and the CD98 family of heterodimeric amino acid transporters. Effective drugging of this pathway may have important therapeutic benefits in diseases such as cancer, Type 2 diabetes and neurodegenerative disorders.
Paper: Amino acid transporters and nutrient sensing mechanisms. Bruno Reynolds, et al. Biochem Soc Trans. 2007 Nov;35(Pt 5):1215-1217. PMC2635018, F1
Pathway figure: Amino acid transporters and nutrient sensing mechanisms
